Response to ribosome stalling by GCN1, RNF14 and RNF25, leading to ubiquitination and degradation of EEF1A1 (Human)
Organism: Homo sapiens
Type: Gene Ontology causal activity model

Activities in causal order:
1. ubiquitin protein ligase activity, enabled by RNF25 [direct assay: PMID 36638793]
   input: RPS27A [PMID 36638793]
   occurs in: cytosolic ribosome [PMID 36638793]
   part of: rescue of stalled cytosolic ribosome [PMID 36638793]
   is causally upstream of, positive effect (+) step 3 (RNF14 ubiquitin protein ligase activity) [direct assay: PMID 36638793]

2. stalled ribosome sensor activity, enabled by GCN1 [direct assay: PMID 36638793]
   occurs in: cytosolic ribosome [PMID 36638793]
   part of: rescue of stalled cytosolic ribosome [PMID 36638793]
   directly positively regulates (+) step 3 (RNF14 ubiquitin protein ligase activity) [direct assay: PMID 36638793]

3. ubiquitin protein ligase activity, enabled by RNF14 [direct assay: PMID 36638793]
   input: EEF1A1 [PMID 36638793]
   occurs in: cytosolic ribosome [PMID 36638793]
   part of: ubiquitin-dependent protein catabolic process (part of rescue of stalled cytosolic ribosome) [PMID 36638793]
   directly negatively regulates (-) step 4 (EEF1A1 translation elongation factor activity) [direct assay: PMID 36638793]

4. translation elongation factor activity, enabled by EEF1A1 [direct assay: PMID 36638793]
   occurs in: cytosolic ribosome [PMID 36638793]
   part of: translational elongation [PMID 36638793]

Gene products: EEF1A1, GCN1, RNF14, RNF25, RPS27A